norisoboldine
organism not stated, Comparative Toxicogenomics Database, MeSH C464745

Norisoboldine affects the localization of protein:
- AHR (PMID 27032495)

Interactions in context:
- norisoboldine results in increased expression of and results in increased activity of CYP1A1 protein (PMID 27032495)

Effects on cell and tissue processes:
- AHR protein affects the reaction [norisoboldine results in increased T cell differentiation], in Intestines (PMID 27032495)
- norisoboldine results in increased T cell differentiation, in Intestines (PMID 27032495)
